PDC: pathway-derived functional interactions
Reactome functional interaction network. Organism: Homo sapiens.

PDC acts on [catalysis] GNG10, GNG12, GNG13, GNG2, GNG3, GNG4, GNG5, GNG7, GNG8, GNGT1, GNGT2.
PDC is acted on by [catalysis] PRKACA, PRKACB, PRKACG.